Reaction: S-adenosyl-L-homocysteine + an N7-methylguanine1405 in 16S rRNA = S-adenosyl-L-methionine + a guanine1405 in 16S rRNA
Mass and charge balanced.
Compounds:
- S-adenosyl-L-homocysteine (MNXM1102167; chebi:57856), C14H20N6O5S, charge 0, SMILES NC1=NC=NC2=C1N=CN2[C@@H]1O[C@H](CSCC[C@H]([NH3+])C(=O)[O-])[C@@H](O)[C@H]1O
- an N7-methylguanine1405 in 16S rRNA (MNXM14027; metacycM:16S-rRNA-7-methylguanine1405), C11H14N5O11P2*2, charge -1, SMILES [*]OP(=O)([O-])OC[C@H]1O[C@@H](N2C=[N+](C)C3=C2N=C(N)NC3=O)[C@H](O)[C@@H]1OP(=O)([O-])O[*]
- S-adenosyl-L-methionine (MNXM1363767; chebi:59789), C15H23N6O5S, charge 1, SMILES C[S+](CC[C@H]([NH3+])C(=O)[O-])C[C@H]1O[C@@H](N2C=NC3=C2N=CN=C3N)[C@H](O)[C@@H]1O
- a guanine1405 in 16S rRNA (MNXM14034; metacycM:16S-rRNA-guanine-1405), C10H11N5O11P2*2, charge -2, SMILES [*]OP(=O)([O-])OC[C@H]1O[C@@H](N2C=NC3=C2N=C(N)NC3=O)[C@H](O)[C@@H]1OP(=O)([O-])O[*]

The same reaction in each source database:
- MetaCyc: S-adenosyl-L-methionine + a guanine1405 in 16S rRNA => an N7-methylguanine1405 in 16S rRNA + S-adenosyl-L-homocysteine
- ModelSEED: S-Adenosyl-L-methionine + 16S-rRNA-guanine-1405 = S-Adenosyl-homocysteine + 16S-rRNA-7-methylguanine1405

Names: sisomicin-gentamicin methyltransferase; 16S rRNA (guanine1405-N7)-methyltransferase; ArmA; GrmA; RXN-11594.c; RmtB; RmtC; S-adenosyl-L-methionine:16S rRNA (guanine1405-N7)-methyltransferase; Sgm; Sgm Mtase; m7G1405 Mtase; methyltransferase Sgm; sisomicin-gentamicin methylase; 16S rRNA (guanine(1405)-N(7))-methyltransferase
EC numbers: 2.1.1.179 (16S rRNA (guanine(1405)-N(7))-methyltransferase)
Source identifiers: MetaCyc RXN-11594, ModelSEED rxn21976
MetaNetX MNXR117034
